MNXR109497: R05344

Reaction: CO2 (MNXM13) + 4-Chlorobenzaldehyde (MNXM6874) = p-chloroacetophenone (MNXM6872)
Not balanced or not checked.
Compounds:
- CO2 (MNXM13; chebi:16526), CO2, charge 0, SMILES O=C=O
- 4-Chlorobenzaldehyde (MNXM6874; keggC:C06648), C7H5ClO, charge 0, SMILES O=CC1=CC=C(Cl)C=C1
- p-chloroacetophenone (MNXM6872; chebi:230611), C8H7ClO, charge 0, SMILES CC(=O)C1=CC=C(Cl)C=C1

The same reaction in each source database:
- KEGG R05344: 4-Chloroacetophenone <=> 4-Chlorobenzaldehyde + CO2
- ModelSEED rxn03647 (R05344): 4-Chloroacetophenone = CO2 + 4-Chlorobenzaldehyde
